Left side:
- 1-tetradecanoyl-2-(5Z,8Z,11Z,14Z-eicosatetraenoyl)-sn-glycero-3-phosphocholine [1-tetradecanoyl-2-[(5Z,8Z,11Z,14Z)-eicosatetraenoyl]-sn-glycero-3-phosphocholine]: CHEBI:86102; formula C42H76NO8P, charge 0; SMILES CCCCC/C=C\C/C=C\C/C=C\C/C=C\CCCC(=O)O[C@H](COC(=O)CCCCCCCCCCCCC)COP(=O)([O-])OCC[N+](C)(C)C
- H2O [water]: CHEBI:15377; formula H2O, charge 0; SMILES O
Right side:
- 2-(5Z,8Z,11Z,14Z)-eicosatetraenoyl-sn-glycero-3-phosphocholine [2-arachidonoyl-sn-glycero-3-phosphocholine]: CHEBI:76079; formula C28H50NO7P, charge 0; SMILES CCCCC/C=C\C/C=C\C/C=C\C/C=C\CCCC(=O)O[C@H](CO)COP(=O)([O-])OCC[N+](C)(C)C
- tetradecanoate: CHEBI:30807; formula C14H27O2, charge -1; SMILES CCCCCCCCCCCCCC(=O)[O-]
- H(+) [hydron]: CHEBI:15378; formula H, charge 1; SMILES [H+]
Reaction SMILES (left to right): CCCCC/C=C\C/C=C\C/C=C\C/C=C\CCCC(=O)O[C@H](COC(=O)CCCCCCCCCCCCC)COP(=O)([O-])OCC[N+](C)(C)C.[H]O[H]>>CCCCC/C=C\C/C=C\C/C=C\C/C=C\CCCC(=O)O[C@H](CO)COP(=O)([O-])OCC[N+](C)(C)C.CCCCCCCCCCCCCC(=O)[O-].[H+]
Status: approved, chemically balanced.

Enzymes curated in Swiss-Prot (3 proteins, 3 organisms):
- Mus musculus (Mouse): Abhd3, Phospholipase ABHD3 (Q91ZH7; physiological direction left-to-right; experimental; PMID:21926997)
- Bos taurus (Bovine): ABHD3, Phospholipase ABHD3 (Q0VC00; physiological direction left-to-right; by similarity)
- Homo sapiens (Human): ABHD3, Phospholipase ABHD3 (Q8WU67; physiological direction left-to-right; by similarity)

Literature: PMID:21926997

These participants make up RHEA:54396: 1-tetradecanoyl-2-(5Z,8Z,11Z,14Z-eicosatetraenoyl)-sn-glycero-3-phosphocholine + H2O = 2-(5Z,8Z,11Z,14Z)-eicosatetraenoyl-sn-glycero-3-phosphocholine + tetradecanoate + H(+)
